Organism: Pseudomonas fluorescens (strain SBW25)

Sub-pathway: precorrin-2 from uroporphyrinogen III
Step 1 of 1: Siroheme synthase, gene cysG (PFLU_3796), UniProt C3JY53, EC 2.1.1.107, 1.3.1.76, 4.99.1.4
  uroporphyrinogen III + 2 S-adenosyl-L-methionine = precorrin-2 + 2 S-adenosyl-L-homocysteine + H(+) [RHEA:32459]
  precorrin-2 + NAD(+) = sirohydrochlorin + NADH + 2 H(+) [RHEA:15613]
  siroheme + 2 H(+) = sirohydrochlorin + Fe(2+) [RHEA:24360]
  Function: Multifunctional enzyme that catalyzes the SAM-dependent methylations of uroporphyrinogen III at position C-2 and C-7 to form precorrin-2 via precorrin-1. Then it catalyzes the NAD-dependent ring dehydrogenation of precorrin-2 to yield sirohydrochlorin. Finally, it catalyzes the ferrochelation of sirohydrochlorin to yield siroheme.
  Evidence for the pathway: by sequence model

Sub-pathway: sirohydrochlorin from precorrin-2
Step 1 of 1: Siroheme synthase, gene cysG (PFLU_3796), UniProt C3JY53, EC 2.1.1.107, 1.3.1.76, 4.99.1.4
  uroporphyrinogen III + 2 S-adenosyl-L-methionine = precorrin-2 + 2 S-adenosyl-L-homocysteine + H(+) [RHEA:32459]
  precorrin-2 + NAD(+) = sirohydrochlorin + NADH + 2 H(+) [RHEA:15613]
  siroheme + 2 H(+) = sirohydrochlorin + Fe(2+) [RHEA:24360]
  Function: Multifunctional enzyme that catalyzes the SAM-dependent methylations of uroporphyrinogen III at position C-2 and C-7 to form precorrin-2 via precorrin-1. Then it catalyzes the NAD-dependent ring dehydrogenation of precorrin-2 to yield sirohydrochlorin. Finally, it catalyzes the ferrochelation of sirohydrochlorin to yield siroheme.
  Evidence for the pathway: by sequence model

Sub-pathway: siroheme from sirohydrochlorin
Step 1 of 1: Siroheme synthase, gene cysG (PFLU_3796), UniProt C3JY53, EC 2.1.1.107, 1.3.1.76, 4.99.1.4
  uroporphyrinogen III + 2 S-adenosyl-L-methionine = precorrin-2 + 2 S-adenosyl-L-homocysteine + H(+) [RHEA:32459]
  precorrin-2 + NAD(+) = sirohydrochlorin + NADH + 2 H(+) [RHEA:15613]
  siroheme + 2 H(+) = sirohydrochlorin + Fe(2+) [RHEA:24360]
  Evidence for the pathway: by sequence model

Pathway: siroheme biosynthesis (porphyrin-containing compound metabolism) in Pseudomonas fluorescens (strain SBW25).
